The Bacterial Response Regulator ArcA Uses a Diverse Binding Site Architecture to Regulate Carbon Oxidation Globally
The Bacterial Response Regulator ArcA Uses a Diverse Binding Site Architecture to Regulate Carbon Oxidation Globally. Dan M. Park, et al. PLoS Genet. 2013 Oct;9(10):e1003839. PMC3798270, F6

Pathway diagram depicting ArcA-repressed carbon oxidation pathways that would function during aerobic respiration. The genes encoding each pathway enzyme or transporter are represented by a box with two circles. ChIP-seq/ChIP-chip (first circle) and gene expression profiling data (second circle) were mapped using ProMeTra with the colors described in the legend. Pink asterisks indicate novel directly regulated operons while reducing equivalents produced by ArcA repressed pathways are colored red (NADH), blue (FADH2), pink (QH2), black (NADPH) or green (PQQH). Not all pathway connections were included in order to improve clarity. Some operons encoding membrane-bound enzymes are depicted in the cytoplasm for clarity (black asterisks; e.g., sdh). Pathway information was obtained from EcoCyc .

Text mining of the figure suggests these Homo sapiens genes: AIDA, ACY1, ACHE, ACE, SDHA, HCA1
